Organism: Homo sapiens

Regulation collected from pathway and interaction resources:
1. Signalling regulators without a cited paper, each activates [this complex]: ARF1, RAC1 [KEGG-MEDICUS]

Intercellular roles and location: intracellular

Target: ABI1+BRK1+CYFIP2+NCKAP1+WASF2
Identifier: complex of Q8IZP0_Q8WUW1_Q96F07_Q9Y2A7_Q9Y6W5